# High mobility group protein B1 (gene HMGB1, UniProt P63159, HMDBP13800); also called Amphoterin, Heparin-binding protein p30, High mobility group protein 1, HMG-1

Organism: Rattus norvegicus
Specific function: Multifunctional redox sensitive protein with various roles in different cellular compartments. In the nucleus is one of the major chromatin-associated non-histone proteins and acts as a DNA chaperone involved in replication, transcription, chromatin remodeling, V(D)J recombination, DNA repair and genome stability. Proposed to be an universal biosensor for nucleic acids. Promotes host inflammatory response to sterile and infectious signals and is involved in the coordination and integration of innate and adaptive immune responses. In the cytoplasm functions as sensor and/or chaperone for immunogenic nucleic acids implicating the activation of TLR9-mediated immune responses, and mediates autophagy. Acts as danger associated molecular pattern (DAMP) molecule that amplifies immune responses during tissue injury. Released to the extracellular environment can bind DNA, nucleosomes, IL-1 beta, CXCL12, AGER isoform 2/sRAGE, lipopolysaccharide (LPS) and lipoteichoic acid (LTA), and activates cells through engagement of multiple surface receptors. In the extracellular compartment fully reduced HMGB1 (released by necrosis) acts as a chemokine, disulfide HMGB1 (actively secreted) as a cytokine, and sulfonyl HMGB1 (released from apoptotic cells) promotes immunological tolerance (PubMed:23519706, PubMed:23446148, PubMed:23994764, PubMed:25048472). Has proangiogenic activity. May be involved in platelet activation. Binds to phosphatidylserine and phosphatidylethanolamide (PubMed:11154118). Bound to RAGE mediates signaling for neuronal outgrowth (PubMed:1885601, PubMed:2461949, PubMed:7592757, PubMed:12183440). May play a role in accumulation of expanded polyglutamine (polyQ) proteins.Nuclear functions are attributed to fully reduced HGMB1. Associates with chromatin and binds DNA with a preference to non-canonical DNA structures such as single-stranded DNA, DNA-containing cruciforms or bent structures, supercoiled DNA and ZDNA (PubMed:2922595, PubMed:11513603). Can bent DNA and enhance DNA flexibility by looping thus providing a mechanism to promote activities on various gene promoters by enhancing transcription factor binding and/or bringing distant regulatory sequences into close proximity (PubMed:12486007). May be involved in nucleotide excision repair (NER), mismatch repair (MMR) and base excision repair (BER) pathways, and double strand break repair such as non-homologous end joining (NHEJ) (PubMed:10866811). Involved in V(D)J recombination by acting as a cofactor of the RAG complex: acts by stimulating cleavage and RAG protein binding at the 23 bp spacer of conserved recombination signal sequences (RSS) (By similarity). In vitro can displace histone H1 from highly bent DNA (PubMed:24551219). Can restructure the canonical nucleosome leading to relaxation of structural constraints for transcription factor-binding (By similarity). Enhances binding of sterol regulatory element-binding proteins (SREBPs) such as SREBF1 to their cognate DNA sequences and increases their transcriptional activities (By similarity). Facilitates binding of TP53 to DNA (By similarity). May be involved in mitochondrial quality control and autophagy in a transcription-dependent fashion implicating HSPB1 (By similarity). Can modulate the activity of the telomerase complex and may be involved in telomere maintenance (By similarity).In the cytoplasm proposed to dissociate the BECN1:BCL2 complex via competitive interaction with BECN1 leading to autophagy activation (By similarity). Can protect BECN1 and ATG5 from calpain-mediated cleavage and thus proposed to control their proautophagic and proapoptotic functions and to regulate the extent and severity of inflammation-associated cellular injury (By similarity). In myeloid cells has a protective role against endotoxemia and bacterial infection by promoting autophagy (By similarity). Involved in endosomal translocation and activation of TLR9 in response to CpG-DNA in macrophages (By similarity).In the extracellular compartment (following either active secretion or passive release) involved in regulation of the inflammatory response. Fully reduced HGMB1 (which subsequently gets oxidized after release) in association with CXCL12 mediates the recruitment of inflammatory cells during the initial phase of tissue injury; the CXCL12:HMGB1 complex triggers CXCR4 homodimerization (PubMed:22869893). Induces the migration of monocyte-derived immature dendritic cells and seems to regulate adhesive and migratory functions of neutrophils implicating AGER/RAGE and ITGAM (By similarity). Can bind to various types of DNA and RNA including microbial unmethylated CpG-DNA to enhance the innate immune response to nucleic acids. Proposed to act in promiscuous DNA/RNA sensing which cooperates with subsequent discriminative sensing by specific pattern recognition receptors. Promotes extracellular DNA-induced AIM2 inflammasome activation implicating AGER/RAGE (By similarity). Disulfide HMGB1 binds to transmembrane receptors, such as AGER/RAGE, TLR2, TLR4 and probably TREM1, thus activating their signal transduction pathways. Mediates the release of cytokines/chemokines such as TNF, IL-1, IL-6, IL-8, CCL2, CCL3, CCL4 and CXCL10 (PubMed:10952726, PubMed:20547845, PubMed:22869893). Promotes secretion of interferon-gamma by macrophage-stimulated natural killer (NK) cells in concert with other cytokines like IL-2 or IL-12. TLR4 is proposed to be the primary receptor promoting macrophage activation and signaling through TLR4 seems to implicate LY96/MD-2 (By similarity). In bacterial LPS- or LTA-mediated inflammatory responses binds to the endotoxins and transfers them to CD14 for signaling to the respective TLR4:LY96 and TLR2 complexes (PubMed:23508573). Contributes to tumor proliferation by association with ACER/RAGE (PubMed:10830965). Can bind to IL1-beta and signals through the IL1R1:IL1RAP receptor complex (By similarity). Binding to class A CpG activates cytokine production in plasmacytoid dendritic cells implicating TLR9, MYD88 and AGER/RAGE and can activate autoreactive B cells (By similarity). Via HMGB1-containing chromatin immune complexes may also promote B cell responses to endogenous TLR9 ligands through a B-cell receptor (BCR)-dependent and ACER/RAGE-independent mechanism (By similarity). Inhibits phagocytosis of apoptotic cells by macrophages; the function is dependent on poly-ADP-ribosylation and involves binding to phosphatidylserine on the cell surface of apoptotic cells (By similarity). In adaptive immunity may be involved in enhancing immunity through activation of effector T-cells and suppression of regulatory T (TReg) cells (By similarity). In contrast, without implicating effector or regulatory T-cells, required for tumor infiltration and activation of T-cells expressing the lymphotoxin LTA:LTB heterotrimer thus promoting tumor malignant progression (By similarity). Also reported to limit proliferation of T-cells (PubMed:18277947). Released HMGB1:nucleosome complexes formed during apoptosis can signal through TLR2 to induce cytokine production. Involved in induction of immunological tolerance by apoptotic cells; its pro-inflammatory activities when released by apoptotic cells are neutralized by reactive oxygen species (ROS)-dependent oxidation specifically on Cys-106 (By similarity). During macrophage activation by activated lymphocyte-derived self apoptotic DNA (ALD-DNA) promotes recruitment of ALD-DNA to endosomes (By similarity).
Domains: HMG_box (PF00505), HMG_box_2 (PF09011)

## Associated metabolites
Lipopolysaccharide; Lipoteichoic acid

## Pathways
Autophagy - animal (map04140); Base excision repair (map03410); Necroptosis (map04217); Neutrophil extracellular trap formation (map04613)

## Gene Ontology
Biological process: response to drug; response to glucocorticoid stimulus; regulation of inflammatory response; positive regulation of cell death; positive regulation of cell proliferation; response to glucose stimulus; circadian rhythm; positive regulation of apoptotic process; response to lipopolysaccharide; inflammatory response; cellular response to lipopolysaccharide; lung development; neuron projection development; nervous system development; negative regulation of transcription from RNA polymerase II promoter; base-excision repair; autophagy; positive regulation of mitotic cell cycle; actin cytoskeleton reorganization; response to insulin stimulus; elevation of cytosolic calcium ion concentration; cellular response to interleukin-1; positive regulation of ERK1 and ERK2 cascade; regulation of transcription from RNA polymerase II promoter; positive regulation of transcription from RNA polymerase II promoter; response to interferon-gamma; positive regulation of cysteine-type endopeptidase activity involved in apoptotic process; positive regulation of interferon-beta production; positive regulation of interferon-alpha production; positive regulation of JNK cascade; positive regulation of cell migration; chemotaxis; negative regulation of DNA replication; positive regulation of DNA binding; positive regulation of protein phosphorylation; positive regulation of activated T cell proliferation; myoblast proliferation; response to heat; positive regulation of myoblast differentiation; endothelial cell proliferation; positive regulation of interleukin-12 production; cell morphogenesis; positive regulation of neuron projection development; chromatin silencing; positive regulation of monocyte chemotaxis; negative regulation of interferon-gamma production; positive regulation of blood vessel endothelial cell migration; positive regulation of innate immune response; apoptotic cell clearance; protein-containing complex assembly; positive regulation of smooth muscle cell migration; inflammatory response to antigenic stimulus; positive regulation of tumor necrosis factor production; positive regulation of interleukin-1 beta production; positive regulation of interleukin-6 production; positive regulation of NIK/NF-kappaB signaling; T-helper 1 cell differentiation; positive regulation of interleukin-10 production; positive regulation of interleukin-8 production; positive regulation of toll-like receptor 2 signaling pathway; positive regulation of vascular endothelial cell proliferation; positive regulation of monocyte chemotactic protein-1 production; positive regulation of wound healing; activation of innate immune response; positive regulation of MAPK cascade; cellular response to interleukin-7; positive regulation of sprouting angiogenesis; eye development; positive regulation of toll-like receptor 4 signaling pathway; DNA geometric change; myeloid dendritic cell activation; negative regulation of apoptotic cell clearance; negative regulation of blood vessel endothelial cell migration; negative regulation of CD4-positive, alpha-beta T cell differentiation; negative regulation of RNA polymerase II transcription preinitiation complex assembly; neutrophil clearance; plasmacytoid dendritic cell activation; positive regulation of autophagy; positive regulation of chemokine (C-X-C motif) ligand 2 production; positive regulation of dendritic cell differentiation; positive regulation of DNA ligation; positive regulation of interleukin-1 production; positive regulation of mismatch repair; positive regulation of toll-like receptor 9 signaling pathway; regulation of restriction endodeoxyribonuclease activity; regulation of T cell mediated immune response to tumor cell; regulation of tolerance induction; T-helper 1 cell activation; V(D)J recombination; chromatin assembly; endothelial cell chemotaxis; macrophage activation involved in immune response; positive regulation of glycogen catabolic process; positive regulation of myeloid cell differentiation; regulation of nucleotide-excision repair; induction of positive chemotaxis; male-specific defense response to bacterium; positive regulation of macrophage inflammatory protein 1 alpha production; positive regulation of mesenchymal cell proliferation; positive regulation of myeloid cell apoptotic process
Cellular component: cytosol; cytoplasm; nucleus; extracellular space; cell surface; membrane raft; endoplasmic reticulum-Golgi intermediate compartment; neuron projection; early endosome; transcriptional repressor complex; condensed chromosome; alphav-beta3 integrin-HMGB1 complex
Molecular function: heparin binding; peptide binding; transcription coactivator activity; lyase activity; bubble DNA binding; single-stranded DNA binding; double-stranded RNA binding; transcription factor binding; double-stranded DNA binding; single-stranded RNA binding; damaged DNA binding; protein kinase activator activity; cytokine activity; 5S rRNA binding; integrin binding; lipopolysaccharide binding; transcription regulatory region sequence-specific DNA binding; phosphatidylserine binding; C-X-C chemokine binding; DNA binding, bending; DNA polymerase binding; four-way junction DNA binding; RAGE receptor binding; repressing transcription factor binding; supercoiled DNA binding; calcium-dependent protein kinase regulator activity; bent DNA binding; crossed form four-way junction DNA binding; glycolipid binding; open form four-way junction DNA binding

## References
PMID 15489334, PMID 14532127, PMID 23446148, PMID 23994764, PMID 25048472, PMID 11154118, PMID 16962095, PMID 20819940, PMID 20547845, PMID 23519706, PMID 3684582, PMID 1885601, PMID 2461949, PMID 7592757, PMID 9507007, PMID 10866811, PMID 10830965, PMID 11513603, PMID 12183440, PMID 12486007, PMID 15379539, PMID 15808513, PMID 17269659, PMID 18277947, PMID 22105604, PMID 23508573, PMID 24551219, PMID 8467791, PMID 8527432